# MAGLi 432
Type: synthetic organic

Targets:
1. monoacylglycerol lipase [MGLL] (inhibitor, inhibition; pIC50 8.4; human)
2. monoacylglycerol lipase [Mgll] (inhibitor, inhibition; pIC50 8.5; mouse)